Organism: Synechococcus sp. (strain WH7803)

Sub-pathway: L-methionine from S-methyl-5-thio-alpha-D-ribose 1-phosphate
Step 3 of 6: Enolase-phosphatase E1, gene mtnC (SynWH7803_0537), UniProt A5GJ48, EC 3.1.3.77
  5-methylsulfanyl-2,3-dioxopentyl phosphate + H2O = 1,2-dihydroxy-5-(methylsulfanyl)pent-1-en-3-one + phosphate [RHEA:21700]
  Cofactors: Mg(2+)
  Function: Bifunctional enzyme that catalyzes the enolization of 2,3-diketo-5-methylthiopentyl-1-phosphate (DK-MTP-1-P) into the intermediate 2-hydroxy-3-keto-5-methylthiopentenyl-1-phosphate (HK-MTPenyl-1-P), which is then dephosphorylated to form the acireductone 1,2-dihydroxy-3-keto-5-methylthiopentene (DHK-MTPene).
  Evidence for the pathway: by sequence model
Step 4 of 6: Enolase-phosphatase E1, gene mtnC (SynWH7803_0537), UniProt A5GJ48, EC 3.1.3.77
  5-methylsulfanyl-2,3-dioxopentyl phosphate + H2O = 1,2-dihydroxy-5-(methylsulfanyl)pent-1-en-3-one + phosphate [RHEA:21700]
  Cofactors: Mg(2+)
  Evidence for the pathway: by sequence model
Step 5 of 6: Acireductone dioxygenase, gene mtnD (SynWH7803_0560), UniProt A5GJ71, EC 1.13.11.54, 1.13.11.53
  1,2-dihydroxy-5-(methylsulfanyl)pent-1-en-3-one + O2 = 3-(methylsulfanyl)propanoate + CO + formate + 2 H(+) [RHEA:14161]
  1,2-dihydroxy-5-(methylsulfanyl)pent-1-en-3-one + O2 = 4-methylsulfanyl-2-oxobutanoate + formate + 2 H(+) [RHEA:24504]
  Cofactors: Fe(2+), Ni(2+)
  Evidence for the pathway: by sequence model

Pathway: L-methionine biosynthesis via salvage pathway (amino-acid biosynthesis) in Synechococcus sp. (strain WH7803).
